EC 1.11.1.16: versatile peroxidase (BRENDA) (part 5 of 5)

Liu, J.; Zhang, S.; Shi, Q.; Wang, L.; Kong, W.; Yu, H.; Ma, F. Highly efficient oxidation of synthetic and natural lignin-related compounds by Physisporinus vitreus versatile peroxidase (2019), Int. Biodeter. Biodegrad., 136, 41-48 .
Organisms: Physisporinus vitreus, Physisporinus vitreus PF18
Natural substrates and products: highly efficient oxidation of synthetic and natural lignin-related compounds by Physisporinus vitreus versatile peroxidase [Physisporinus vitreus, Physisporinus vitreus PF18]
Substrates and products: 2 Mn(II) + 2 H+ + H2O2 -> 2 Mn(III) + 2 H2O [Physisporinus vitreus, Physisporinus vitreus PF18]; 2,2'-azino-bis(3-ethylbenzothiazoline-6-sulfonic acid) + 2 H+ + H2O2 -> oxidized 2,2'-azino-bis(3-ethylbenzothiazoline-6-sulfonic acid) + 2 H2O [Physisporinus vitreus]; 2,6-dimethoxyphenol + 2 H+ + H2O2 -> oxidized 2,6-dimethoxyphenol + 2 H2O [Physisporinus vitreus, Physisporinus vitreus PF18]; indigo carmine + 2 H+ + H2O2 -> oxidized indigo carmine + 2 H2O (dye decolorization) [Physisporinus vitreus]; methyl green + 2 H+ + H2O2 -> oxidized methyl green + 2 H2O (dye decolorization) [Physisporinus vitreus]; the enzyme performs decolorization of azo dyes. Most derivatives of G-type lignin increase slightly by the recombinant enzyme rVP1 treatment compared with the control. Pyrolysis-GC/MS analysis of lignin modified products, detailed overview [Physisporinus vitreus, Physisporinus vitreus PF18]; Reactive Black 5 + 2 H+ + H2O2 -> oxidized Reactive Black 5 + 2 H2O (dye decolorization) [Physisporinus vitreus, Physisporinus vitreus PF18]; Remazol brilliant blue R + 2 H+ + H2O2 -> oxidized Remazol brilliant blue R + 2 H2O (dye decolorization) [Physisporinus vitreus]
Cofactors: heme (binding site structure analysis) [Physisporinus vitreus]
Metals and ions: Mn2+ (Mn(II) can promote the oxidation of low redox potential substrates and increase decolorization efficiency up to 70% for the recombinant enzyme VP1 (rVP1), binding site structure analysis) [Physisporinus vitreus]
KM: Michaelis-Menten steady-state kinetic analysis, recombinant enzyme [Physisporinus vitreus]
Specific activity: 23.1 µmol/min/mg (purified refolded recombinant enzyme VP1, pH and temperature not specified in the publication) [Physisporinus vitreus]
Function: enzyme VP1 contains a Mn-binding site, a heme binding site and a substrate binding site according to the conserved domain database (CDD). VP1 demonstrates both MnP and LiP structural characterization, including Mn-binding site and an exposed tryptophan residue. The conserved Mn-binding site allows VP to obtain electrons from Mn(II) and oxidize Mn(II) to Mn(III). Three conserved amino acid residues, Glu63, Glu67, and Asp202, comprise the Mn-binding site of both VP and MnP. The chelated Mn(III) ions released from the Mn binding site act as diffusible charge transfer mediators attacking low redox potential phenolic substrates like 2,2'-azino-bis(3-ethylbenzothiazoline-6-sulfonic acid) and 2,6-dimethoxyphenol. According to multiple sequence alignment, the tryptophan residue is conserved in VP1 and other VPs and LiPs, but not in MnPs. Trp191 in VP1 is likely to have a direct oxidation capacity on high redox potential substrates, such as verytryl alcohol and Reactive Black 5 via long-range electron transfer (LRET) to heme. In addition, two conserved residues, His102 and His259, located on the proximal and the distal of heme binding region and conserved in VP and LiP, may also involve in LRET for high redox potential substrates oxidation [Physisporinus vitreus]; physiological function (the enzyme performs dye decolorization) [Physisporinus vitreus]
Localisation: extracellular (the enzyme contains a predicted signal peptide) [Physisporinus vitreus]
Variants: generation of a recombinant enzyme rVP1 expressed from Escherichia coli in inclusion bodies, renaturation of the recombinant enzyme. Most derivatives of G-type lignin increase slightly by the recombinant enzyme rVP1 treatment compared with the control. The ratio of guaiacyl-type to syringyl-type derivatives (G/S) after rVP1 treatment is 5.4times higher than that of the control. The polymerization of alkali lignin may be attributed to the transformation of S-type into G-type lignin by demethoxylation [Physisporinus vitreus]
Subunits: x * 40000, refolded recombinant enzyme VP1, SDS-PAGE [Physisporinus vitreus]
pH optimum: 4.5 (assay with substrate Mn2+) [Physisporinus vitreus]; 5 (assay with azo dye substrates) [Physisporinus vitreus]
Temperature optimum: 25-30 °C (assay at) [Physisporinus vitreus]
Cloning: gene vp1, DNA and amino acid sequence determination and analysis, recombinant overexpression of His-tagged enzyme VP1 in inclusion body in Escherichia coli strain BL21(DE3), most derivatives of G-type lignin increase slightly by the recombinant enzyme rVP1 treatment compared with the control. The ratio of guaiacyl-type to syringyl-type derivatives (G/S) after rVP1 treatment is 5.4times higher than that of the control [Physisporinus vitreus]
Purification: recombinant refolded His-tagged enzyme VP1 from Escherichia coli BL21(DE3) by nickel affinity chromatography [Physisporinus vitreus]
Renaturation: recombinant His-tagged enzyme VP1 from inclusion body from Escherichia coli BL21(DE3) [Physisporinus vitreus]
Names used: VP1 [Physisporinus vitreus]

Zavarzina, A.G.; Lisov, A.V.; Leontievsky, A.A. The role of ligninolytic enzymes laccase and a versatile peroxidase of the white-rot fungus Lentinus tigrinus in biotransformation of soil humic matter comparative in vivo study (2018), J. Geophys. Res., 123, 2727-2742 .
Organisms: Lentinus tigrinus, Lentinus tigrinus VKM F-160
Natural substrates and products: 2 Mn(II) + 2 H+ + H2O2 -> 2 Mn(III) + 2 H2O [Lentinus tigrinus, Lentinus tigrinus VKM F-160]; humic acid degradation by versatile peroxidase and laccase using sod-podzolic soil, representative of the southern taiga region, decolorization of humic acids, overview. The soil sample is taken from the birch forest plot of forest experimental dacha of Russian state Agrarian University-Moscow Timiryazev agricultural academy (Moscow, Russia, N55°49008.4', E37°32042') [Lentinus tigrinus, Lentinus tigrinus VKM F-160]
Cofactors: heme [Lentinus tigrinus]
Function: metabolism (versatile peroxidase of the white-rot fungus Lentinus tigrinus is involved in biotransformation of soil humic matter. Alkali-extractable and acid-insoluble constituents of SOM (HA) contain true macromolecular components, stable in the presence of 0.1% sodium dodecyl sulfate but degradable/resynthesizable by oxidative enzymes acting on covalent linkages. The humic acid degradation in the presence of laccase occurs at slower initial rate than in the presence of the enzyme. Each of the enzymes causes about 60% color loss and almost complete degradation of HA into smaller molecules within 2 weeks of cultivation. Depolymerization of HA in the culture liquid in the presence of laccase is accompanied by polymerization of degradation products on mycelium. Humus macromolecules are not stable to oxidative enzymes once desorbed from the mineral phase. Laccase of Lentinus tigrinus is comparable by its degradation potential to VP, and interfacial secondary synthesis reactions occur during humus decay in the presence of laccase. Comparison of versatile peroxidase and laccase activities, detailed overview) [Lentinus tigrinus]
Localisation: extracellular [Lentinus tigrinus]
Source tissue: mycelium (cultured in different media with and without soil and humic acids) [Lentinus tigrinus]
pH optimum: 4.5 (assay at) [Lentinus tigrinus]

Hernandez-Bueno, N.S.; Suarez-Rodríguez, R.; Balcazar-Lopez, E.; Folch-Mallol, J.L.; Ramirez-Trujillo, J.A.; Iturriaga, G. A versatile peroxidase from the fungus Bjerkandera adusta confers abiotic stress tolerance in transgenic tobacco plants (2021), Plants (Basel), 10, 859 .
Organisms: Bjerkandera adusta, Bjerkandera adusta UAMH8258
Protein: Q3SC77 [Bjerkandera adusta, Bjerkandera adusta UAMH8258]
Reaction and mechanism: 2 manganese(II) + 2 H+ + H2O2 = 2 manganese(III) + 2 H2O (the versatile peroxidase catalytic mechanism is similar to classic peroxidases, in which substrate oxidation is carried out by a two-electron multistep reaction at the expense of hydrogen peroxide. Versatile peroxidases oxidize Mn2+ (as MnP), degrade the lignin model dimer veratryl glycerol-guaiacylether to yield veratraldehyde, and oxidize veratryl alcohol and dimethoxybenzene to veratraldehyde and p-benzoquinone, respectively) [Bjerkandera adusta]
Natural substrates and products: 2 Mn(II) + 2 H+ + H2O2 -> 2 Mn(III) + 2 H2O [Bjerkandera adusta, Bjerkandera adusta UAMH8258]; ability of versatile peroxidase to oxidize both Mn2+ and aromatic compounds [Bjerkandera adusta, Bjerkandera adusta UAMH8258]
Substrates and products: versatile peroxidase has a high affinity for H2O2, Mn2+, ferulic acid, naphthol, and different hydroquinones and dyes, but their affinities for veratryl alcohol and substituted phenols are lower [Bjerkandera adusta, Bjerkandera adusta UAMH8258]
Cofactors: heme (the predicted heme-binding residues are His66, Glu67, Leu69, Arg70, Phe73, Pro172, Glu173, Pro174, Ile181, Phe185, Leu199, Leu200, Ser202, His203, Ile205, Ala206, Ala207, Ala208, Asp209, His210, Val211, Phe220, Leu262, Ser264, Phe292, and Met296) [Bjerkandera adusta]
Activators (+): veratryl alcohol, which increases the ability of LiP to oxidize high-redox-potential substrates, does not affect oxidation of these by versatile peroxidases of Bjerkandera adusta [Bjerkandera adusta]
Function: evolution (the most important ligninolytic enzymes of white-rot fungi, which efficiently degrade lignin and a wide range of aromatic xenobiotics, including polychlorinated phenols, nitro- and amino-substituted phenols, synthetic dyes, and polycyclic aromatic hydrocarbons, are phenol oxidase laccase (EC 1.10.3.2) and three heme peroxidases: lignin peroxidase (LiP, EC 1.11.1.14), which catalyze the oxidative cleavage of carbon-carbon bonds and ether bonds (C-O-C) in non-phenolic aromatic substrates of high redox potential, and the manganese peroxidase (MnP, EC 1.11.1.13), which requires Mn2+ to complete its catalytic cycle and forms Mn3+ -chelates, acting as diffusing oxidizers, and also versatile peroxidase (VP, EC 1.11.1.16) that has both previous activities and is present in Pleurotus and Bjerkandera fungal species, and in some other fungi such as Lepista irina and Panus tigrinus. Evolutionary and phylogenetic analysis) [Bjerkandera adusta]; versatile peroxidase three-dimensional structure modeling, overview. The active site residues are Arg70, His74, and Asn111 [Bjerkandera adusta]; physiological function (versatile peroxidases can directly attack lignin, cellulose, and hemicellulose in the plant cell wall to decompose it) [Bjerkandera adusta]
Localisation: extracellular (the enzyme is secreted) [Bjerkandera adusta]
Variants: versatile peroxidase from the fungus Bjerkandera adusta confers abiotic stress tolerance in transgenic tobacco plants. Thirty independent T2 transgenic VP lines overexpressing the fungal Bjerkandera adusta VP gene are selected on kanamycin. The VP22, VP24, and VP27 lines show significant manganese peroxidase (MnP) activity. The highest is VP22, which shows 10.87fold more manganese peroxidase activity than the wild-type plants and leads to a 34% increase in plant height and 28% more biomass. The VP22, VP24, and VP27 lines show enhanced tolerance to drought, 200 mM NaCl, and 400 mM sorbitol. Also, these transgenics display significant tolerance to methyl viologen, an active oxygen-generating compound. The average stem length of transgenic tobacco plants expressing the VP gene is approximately 34% taller than the wild-type plants, and there is a 28% average increase in fresh weight after three months in greenhouse conditions. Phenotypes, detailed overview [Bjerkandera adusta]
Subunits: the enzyme structure includes 12 alpha-helices (Phe3-Gln20, Leu44-Phe57, Glu63-His74, Val114-Val125, Ala131-Cys147, Val178-Ala188, Thr193-Ala207, Thr229-Leu237, Gln263-Ala269, Ser271-Asn283, Gln285-Ile301, Ile338-Ala341), and two short beta-sheets (Gly-Ile100, Glu51-Val52) [Bjerkandera adusta]
pH optimum: 3 (with aromatic compounds and dyes) [Bjerkandera adusta]; 5 (with substrate Mn2+) [Bjerkandera adusta]
Cloning: DNA and amino acid sequence determination and analysis, phylogenetic analysis and tree, recombinant enzyme expression in Nicotiana tabacum cv. Petite Havana via an Agrobacterium tumefaciens strain LBA4404 transformation procedure, expression under control of the CaMV 35S promoter. Selection of the VP lines VP22, VP24, and VP27 with higher MnP (EC 1.11.1.13) activities [Bjerkandera adusta]
Application: agriculture (overproducing the VP gene in plants increases significantly their biomass and the abiotic stress tolerance. The versatile peroxidase enzyme is an effective biotechnological tool to protect organisms against ROS. In transgenic tobacco plants, it improves drought, salt, and oxidative stress tolerance. Thus, the versatile peroxidase gene represents a great potential for obtaining stress-tolerant crops. The enzyme from Bjerkandera adusta can mitigate oxidative stress induced by paraquat, salt- (NaCl), drought- and osmotic-stress (sorbitol)) [Bjerkandera adusta]; environmental protection (versatile peroxidases form an attractive ligninolytic enzyme group due to their dual oxidative ability to oxidize Mn(II) and also phenolic and nonphenolic aromatic compounds, and can be used in programs for phytoremediation) [Bjerkandera adusta]